Organism: Homo sapiens
Source: CORUM
Cell line: NB4 cells; U937 myeloid cells
Purification: coimmunoprecipitation; far western blotting; pull down; blue native page
Reference: PMID 12947005

Subunits (3):
- CEBPE (CCAAT enhancer binding protein epsilon): CCAAT/enhancer-binding protein epsilon
- E2F1 (E2F transcription factor 1): Transcription factor E2F1
- RB1 (RB transcriptional corepressor 1): Retinoblastoma-associated protein

Complex: CEBPE-E2F1-RB1 complex
Functions: granulocyte differentiation
